MIBiG BGC0000342: enniatin

Organism: Fusarium equiseti (NCBI taxon 61235)
Biosynthetic class: NRPS, Type I
Locus: Z18755.3
Annotation: completeness unknown, quality questionable.

Compounds
- enniatin: C35H61N3O9, 667.4408 Da; SMILES CCCC[C@H]1C(=O)O[C@@H](C(=O)N([C@H](C(=O)O[C@@H](C(=O)N([C@H](C(=O)O[C@@H](C(=O)N1C)C(C)C)C(C)CC)C)C(C)C)C(C)C)C)C(C)C; bioactivity: antibacterial at 1.0 µg/mL, cytotoxic at 64.0 µg/mL; database ids pubchem:16727692

Genes, in cluster order
- esyn1 (CAA79245.2; 3131 aa, + strand): enniatin synthetase. predicted role: biosynthetic; domain order Condensation_DCL - AMP-binding - PCP - Condensation_LCL - AMP-binding - nMT - PCP - PCP - Condensation_DCL

Assembly line
Modules named Unk have no recorded position, so they may be out of order or listed twice.
Module Unk01 on esyn1 (NRPS type1): adenylation selecting 2R-hydroxyisovaleric acid
Module Unk02 on esyn1 (NRPS type1): adenylation selecting valine

References: PMID 8483420, doi:10.3390/molecules25010038